Organism: Rattus norvegicus
Source: CORUM 5.0

Subunits:
- Gabra2
- Gabra3
- Gabrg2

Complex: GABA-A receptor (Gabra2, Gabra3, Gabrg2)